Organism: Homo sapiens

Regulation collected from pathway and interaction resources:
- E2F4 (Transcription factor E2F4) regulates transcription of [this gene product] [HTRIdb; PMID 17531812]

Intercellular roles and location: intracellular

Target: TMSB15B
Identifier: P0CG35
Protein name: Thymosin beta-15B